naringin
Sus scrofa, Comparative Toxicogenomics Database, MeSH C005274

Interactions in context:
- naringin inhibits the reaction [SLCO1A2 protein results in increased uptake of Chlortetracycline] (PMID 31287969)
- naringin inhibits the reaction [SLCO1A2 protein results in increased uptake of estrone sulfate] (PMID 31287969)
- naringin inhibits the reaction [SLCO1A2 protein results in increased uptake of Penicillins] (PMID 31287969)
- naringin inhibits the reaction [SLCO1A2 protein results in increased uptake of Taurocholic Acid] (PMID 31287969)
